DUMP biosynthesis in Enterobacter sp. (strain 638)

Class: Pyrimidine metabolism

Sub-pathway: dUMP from dCTP (dUTP route)
Step 1 of 2: dCTP deaminase, gene dcd (Ent638_2679), UniProt A4WCB5, EC 3.5.4.13
  dCTP + H2O + H(+) = dUTP + NH4(+) [RHEA:22680]
  Function: Catalyzes the deamination of dCTP to dUTP.
  Evidence for the pathway: by sequence model
Step 2 of 2: Deoxyuridine 5'-triphosphate nucleotidohydrolase, gene dut (Ent638_0099), UniProt A4W509, EC 3.6.1.23
  dUTP + H2O = dUMP + diphosphate + H(+) [RHEA:10248]
  Cofactors: Mg(2+)
  Function: This enzyme is involved in nucleotide metabolism: it produces dUMP, the immediate precursor of thymidine nucleotides and it decreases the intracellular concentration of dUTP so that uracil cannot be incorporated into DNA.
  Evidence for the pathway: by sequence model
